octocrylene
Mus musculus, Comparative Toxicogenomics Database, MeSH C088673

Effects on cell and tissue processes:
- octocrylene results in increased apoptotic mitochondrial changes, in Oocytes (PMID 36049589)
- octocrylene results in decreased meiotic spindle assembly, in Oocytes (PMID 36049589)
- octocrylene results in increased negative regulation of oocyte development, in Oocytes (PMID 36049589)
- octocrylene results in decreased polar body extrusion after meiotic divisions, in Oocytes (PMID 36049589)
- octocrylene results in increased positive regulation of reactive oxygen species biosynthetic process, in Oocytes (PMID 36049589)
